MED24: pathway-derived functional interactions
Reactome functional interaction network. Organism: Homo sapiens.

MED24 acts on and is inhibited (-) by [activation, inhibition] TGFB1, TNF, WNT1, WNT10B.
MED24 inhibits (-) and is acted on by [activation, inhibition, same reaction] CEBPA.
MED24 is acted on by [activation] AJUBA.
MED24 is functionally linked, without direction, to [same complex, same reaction, shared input] CREBBP, HELZ2, MED1, NCOA1, NCOA2, NCOA6, RXRA.
MED24 is functionally linked, without direction, to [same complex, shared input] ASH2L, CCNC, CDK8, DPY30, EP300, FAM120B, H3-3A, H3C1, H3C15, H4C1, KDM6A, KMT2D, MED10, MED12, MED13, MED14, MED15, MED16, MED17, MED20, MED23, MED25, MED26, MED27, MED30, MED31, MED4, MED6, MED7, MED8, NCOA3, NCOA4, PAGR1, PAXIP1, PPARG, PPARGC1A, PPARGC1B, RBBP5, THRAP3, WDR5.
MED24 is functionally linked, without direction, to [same complex] CDK19, MED11, MED13L, MED18, MED19, MED21, MED22, MED28, MED29, MED9.
MED24 is functionally linked, without direction, to [same reaction] CARM1, CCND3, CDK4, CEBPB, CHD9, EBF1, PPARA, SMARCD3, TBL1X, TBL1XR1, TGS1.
MED24 is functionally linked, without direction, to [shared input] FABP4, HDAC3, NCOR1, NCOR2.
MED24 is inhibited by (-) [inhibition] CDK5.